MNXR141912: reaction in the MetaNetX namespace

Reaction: sphing-4-enine + NADP(+) = 2 H(+) + 3-dehydrosphingosine + NADPH
Mass and charge balanced.
Compounds:
- sphing-4-enine (MNXM1364421; chebi:57756), C18H38NO2, charge 1, SMILES CCCCCCCCCCCCC/C=C/[C@@H](O)[C@@H]([NH3+])CO
- NADP(+) (MNXM5; chebi:58349), C21H25N7O17P3, charge -3, SMILES NC(=O)C1=CC=C[N+]([C@@H]2O[C@H](COP(=O)([O-])OP(=O)([O-])OC[C@H]3O[C@@H](N4C=NC5=C4N=CN=C5N)[C@H](OP(=O)([O-])[O-])[C@@H]3O)[C@@H](O)[C@H]2O)=C1
- H(+) (MNXM1; mnx:PROTON), H, charge 1, SMILES [H+]
- 3-dehydrosphingosine (MNXM6791; chebi:20096), C18H35NO2, charge 0, SMILES CCCCCCCCCCCCC/C=C/C(=O)[C@@H](N)CO
- NADPH (MNXM738702; chebi:57783), C21H26N7O17P3, charge -4, SMILES NC(=O)C1=CN([C@@H]2O[C@H](COP(=O)([O-])OP(=O)([O-])OC[C@H]3O[C@@H](N4C=NC5=C4N=CN=C5N)[C@H](OP(=O)([O-])[O-])[C@@H]3O)[C@@H](O)[C@H]2O)C=CC1

The same reaction in each source database:
- ModelSEED rxn01412: NADP + Sphingoid = NADPH + H+ + 3-Ketosphingosine
